Gene set: ATIAS_0.3NETWORK_CLUSTER_23
Species: Arabidopsis thaliana
Database: PlantGSEA
Description: Enriched GO terms: None  from  Atias et al. BMC Syst Biol. 2009; 3: 86
Collection: other

Genes (11):
AGP31, AT3G02120, AT3G14190, AT4G15830, AT5G66230, AUR1, IMK2, MAD2, MYB3R-4, ROPGEF6, TPX2
